MetaCyc pathway class: Indole-3-acetate Degradation

ModelSEED biochemistry holds 12 reactions in this class.

Broader classes: Plant Hormone Degradation; Hormone Degradation; Aromatic Compound Degradation; Degradation/Utilization/Assimilation

Pathways whose reactions all fall in this class (1):
- anthranilate degradation I (aerobic) (3 reactions)
Reactions placed directly in the class:
rxn23879 | RXN-3941.c | O2 + Indoleacetate => 3-OH-2-oxindole-3-acetate
rxn23880 | RXN-3942.c | 2 H+ + 3-OH-2-oxindole-3-acetate <=> Acetate + Dioxindole
rxn23881 | RXN-3943.c | Dioxindole => 2 H+ + Isatin
rxn23883 | RXN-3945.c | Anthranilate => alpha-aminophenyl glyoxylate
rxn23882 | RXN-3944.c | H+ + alpha-aminophenyl glyoxylate => H2O + Isatin | EC 3.5.2.20
rxn41468 | unnamed reaction | NADH + O2 + H+ + Indoleacetate => H2O + NAD + (2-hydroxy-1H-indol-3-yl)acetate | EC 1.14.13.235
rxn48004 | unnamed reaction | NADH + O2 + H+ + (2-hydroxy-1H-indol-3-yl)acetate => H2O + NAD + 3-OH-2-oxindole-3-acetate
rxn45764 | unnamed reaction | 3-OH-2-oxindole-3-acetate + Donor-H2 <=> Acetate + Dioxindole + Acceptor
rxn47975 | unnamed reaction | Dioxindole + Acceptor <=> Isatin + Donor-H2